Alliin (cpd05181) in ModelSEED biochemistry

formula C6H11NO3S, charge 0, mass 177.0; SMILES C=CC[S@](=O)C[C@H]([NH3+])C(=O)[O-]; InChIKey XUHLIQGRKRUKPH-DYEAUMGKSA-N

Synonyms: (+)-L-Alliin; (+)-L-alliin; (2R)-2-azaniumyl-3-[(S)-prop-2-ene-1-sulfinyl]propanoate; (S)-3-(allylsulphinyl)-L-alanine; (S)-S-allyl-L-cysteine sulfoxide; (S)-allyl-L-cystein-S-oxide; (S)-3-(Allylsulphinyl)-L-alanine; (S)-S-Allyl-L-cysteine sulfoxide

KEGG C08265; MetaCyc CPD-9269; ChEBI 132987

Formed in:
- H2O + O2 + S-Allyl-L-cysteine <=> H2O2 + Alliin (rxn25223, EC 1.1.3.-, 1.8.3.-)
- NADPH + O2 + H+ + S-Allyl-L-cysteine => H2O + NADP + Alliin (rxn60405)
Consumed in:
- Alliin <=> Dehydroalanine + allylsulfenate (rxn25219, EC 4.4.1.4)